Pathway figure: Plant Hormones in the Interaction of Colletotrichum Species with Their Host Plants
Paper: The Role of Plant Hormones in the Interaction of Colletotrichum Species with Their Host Plants. Thomas Svoboda, et al. Int J Mol Sci. 2021 Nov;22(22):12454. PMC8620030, F2

Caption: Abscisic acid biosynthetic pathways; the C15pathway is indicated by orange arrows.
